# T-cell surface glycoprotein CD3 zeta chain (CD247) (T-cell surface glycoprotein CD3 zeta chain, CD247, UniProt P20963)

Organism: Homo sapiens

## Reactions it takes part in
CD3 complex + TCR complex + T-cell surface glycoprotein CD3 zeta chain (CD247) => ITGAL+ITGB2 complex
CD3 complex + TCR complex + T-cell surface glycoprotein CD3 zeta chain (CD247) => ?

## Function
Probable role in assembly and expression of the TCR complex as well as signal transduction upon antigen triggering.